Pathway figure: Rethinking photosensitization in therapy and sun protection
Paper: Rethinking photosensitization in therapy and sun protection. Erick L. Bastos, et al. Chem Sci. 2026 May 14;17(26). PMC13232635, F1

Caption: Mechanistic schemes for the functional classification of light-absorbing species in photoinduced oxidations of biological interest. The same compound can occupy different categories depending on the reaction partner, medium, and conditions (see the text). Photobleaching through non-productive pathways does not alter the classification. The label eT encompasses both single electron transfer (SeT) and proton-coupled electron transfer (PCeT), including hydrogen atom transfer (HAT); reactions were drawn as SeT for clarity. Species in navy blue are the oxidizing agents of interest. TTET = triplet–triplet energy transfer and Sub = substrate. Dashed lines indicate that species may or may not participate
